Reaction: reduced [NADPH--hemoprotein reductase] (MNXM1090405) + O2 (MNXM735438) + teasterone (MNXM740746) = oxidized [NADPH--hemoprotein reductase] (MNXM1090406) + 7-oxateasterone (MNXM1376285) + H2O (WATER)
Not balanced or not checked.
Compounds:
- reduced [NADPH--hemoprotein reductase] (MNXM1090405; rheaG:11964)
- O2 (MNXM735438; chebi:15379), O2, charge 0, SMILES O=O
- teasterone (MNXM740746; chebi:26863), C28H48O4, charge 0, SMILES CC(C)[C@H](C)[C@@H](O)[C@H](O)[C@@H](C)[C@H]1CC[C@H]2[C@@H]3CC(=O)[C@H]4C[C@@H](O)CC[C@]4(C)[C@H]3CC[C@]12C
- oxidized [NADPH--hemoprotein reductase] (MNXM1090406; rheaG:11965)
- 7-oxateasterone (MNXM1376285; chebi:188918), C28H48O5, charge 0, SMILES CC(C)[C@H](C)[C@@H](O)[C@H](O)[C@@H](C)[C@H]1CC[C@H]2[C@@H]3COC(=O)[C@H]4C[C@@H](O)CC[C@]4(C)[C@H]3CC[C@]12C
- H2O (WATER; mnx:WATER), H2O, charge 0, SMILES [H]O[H]

The same reaction in each source database:
- Rhea: teasterone + reduced [NADPH--hemoprotein reductase] + O2 = 7-oxateasterone + oxidized [NADPH--hemoprotein reductase] + H2O + H(+)

Names: brassinolide synthase
EC numbers: 1.14.14.180 (brassinolide synthase)
Source identifiers: Rhea 70015
MetaNetX MNXR201366
